SUP19 (SGD:S000006734)
GO-CAM causal activity model. Organism: Saccharomyces cerevisiae S288C.

Annotated activities:
- SUP19 acts in translational elongation [PMID 9023104]
- SUP19 acts in cytoplasmic translation [PMID 9023104]
- SUP19 has triplet codon-amino acid adaptor activity [PMID 9023104]
Other statements:
- SUP19 (located in cytosol) [PMID 9023104]